ADH3 (SGD:S000004688)
Organism: Saccharomyces cerevisiae S288C
Type: Gene Ontology causal activity model

Annotated activities:
- ADH3 has alcohol dehydrogenase (NAD+) activity [direct assay: PMID 3550419]
- ADH3 acts in L-leucine catabolic process [genetic interaction: PMID 12499363]
- ADH3 has zinc ion binding [automatically integrated combinatorial: PMID 30358795]
Other statements:
- ADH3 (located in mitochondrial matrix) [direct assay: PMID 3550419]
- ADH3 (located in mitochondrion) [high throughput direct assay: PMID 16823961]
- ADH3 (located in mitochondrion) [high throughput direct assay: PMID 24769239]